L-proline biosynthesis in Acinetobacter baumannii (strain ATCC 17978 / DSM 105126 / CIP 53.77 / LMG 1025 / NCDC KC755 / 5377)

Class: Amino-acid biosynthesis

Sub-pathway: L-glutamate 5-semialdehyde from L-glutamate
Step 1 of 2: Glutamate 5-kinase, gene proB (A1S_2497), UniProt A3M7M1, EC 2.7.2.11
  L-glutamate + ATP = L-glutamyl 5-phosphate + ADP [RHEA:14877]
  Location: Cytoplasm
  Evidence for the pathway: by sequence model
Step 2 of 2: Gamma-glutamyl phosphate reductase, gene proA (A1S_0489), UniProt A3M1Z8, EC 1.2.1.41
  L-glutamate 5-semialdehyde + phosphate + NADP(+) = L-glutamyl 5-phosphate + NADPH + H(+) [RHEA:19541]
  Location: Cytoplasm
  Evidence for the pathway: by sequence model
